Curated chemical-gene interactions, Comparative Toxicogenomics Database
Organism: Bos taurus

The compound results in increased activity of protein:
- GPX1 (PMID 19269156)

The compound results in increased expression of mRNA:
- GPX1 (PMID 19269156)

The compound results in decreased expression of mRNA:
- ICAM1 (PMID 18045545)

The compound results in decreased expression of protein:
- ICAM1 (PMID 18045545)

Interactions in context:
- ALOX15 protein inhibits the reaction [the compound results in decreased expression of ICAM1 mRNA] (PMID 18045545)
- ALOX15 protein inhibits the reaction [the compound results in decreased expression of ICAM1 protein] (PMID 18045545)
- 15-hydroperoxy-5,8,11,13-eicosatetraenoic acid inhibits the reaction [the compound results in decreased expression of ICAM1 mRNA] (PMID 18045545)
- 15-hydroperoxy-5,8,11,13-eicosatetraenoic acid inhibits the reaction [the compound results in decreased expression of ICAM1 protein] (PMID 18045545)

Effects on cell and tissue processes:
- the compound results in decreased tissue homeostasis, in Bronchi, Respiratory Mucosa (PMID 35033595)

Compound: Sodium Selenite (MeSH D018038)
